MNXR202972: reaction in the MetaNetX namespace

Reaction: glycocholate (MNXM1371202) + L-arginine (MNXM739527) = L-arginocholate (MNXM1410632) + glycine (MNXM29)
Mass and charge balanced.
Compounds:
- glycocholate (MNXM1371202; chebi:29746), C26H42NO6, charge -1, SMILES C[C@H](CCC(=O)NCC(=O)[O-])[C@H]1CC[C@H]2[C@@H]3[C@H](O)C[C@@H]4C[C@H](O)CC[C@]4(C)[C@H]3C[C@H](O)[C@]12C
- L-arginine (MNXM739527; chebi:32682), C6H15N4O2, charge 1, SMILES NC(=[NH2+])NCCC[C@H]([NH3+])C(=O)[O-]
- L-arginocholate (MNXM1410632; chebi:229713), C30H52N4O6, charge 0, SMILES C[C@H](CCC(=O)N[C@@H](CCCNC(N)=[NH2+])C(=O)[O-])[C@H]1CC[C@H]2[C@@H]3[C@H](O)C[C@@H]4C[C@H](O)CC[C@]4(C)[C@H]3C[C@H](O)[C@]12C
- glycine (MNXM29; chebi:57305), C2H5NO2, charge 0, SMILES [NH3+]CC(=O)[O-]

The same reaction in each source database:
- Rhea 79119: glycocholate + L-arginine = L-arginocholate + glycine
